Methanofuran biosynthesis in Methanosarcina barkeri (strain Fusaro / DSM 804)

Class: Cofactor biosynthesis

Member: Probable L-tyrosine/L-aspartate decarboxylase, gene mfnA (Mbar_A0977), UniProt Q46DU3, EC 4.1.1.11, 4.1.1.25
  L-tyrosine + H(+) = tyramine + CO2 [RHEA:14345]
  L-aspartate + H(+) = beta-alanine + CO2 [RHEA:19497]
  Cofactors: pyridoxal 5'-phosphate
  Evidence for the pathway: by sequence model
Member: (5-formylfuran-3-yl)methyl phosphate synthase, gene mfnB (Mbar_A1101), UniProt Q46DH3, EC 4.2.3.153
  2 D-glyceraldehyde 3-phosphate = 4-(hydroxymethyl)-2-furancarboxaldehyde phosphate + phosphate + 2 H2O [RHEA:43536]
  Function: Catalyzes the formation of 4-(hydroxymethyl)-2-furancarboxaldehyde phosphate (4-HFC-P) from two molecules of glyceraldehyde-3-P (GA-3-P).
  Evidence for the pathway: by sequence model
